Candidate Homo sapiens genes, from OCR of the figure and alias matching: CDC42, SRC, RAC1, CTBP1, PAK1, IRS1

Caption: Myosin 1c in cellular signaling pathways. This figure provides an overview of the cellular signaling pathways involving myosin 1c function. In particular, myosin 1c has been shown to play a role in (1) the integrin-mediated signaling pathways underlying cell migration, (2) the signaling events facilitating pathogen uptake by macropinocytosis, (3) the Neph1 translocation and signaling mediating podocyte foot formation, (4) the tumor necrosis factor-alpha (TNF-α)-induced insulin resistance pathways, (5) insulin-stimulated GLUT4 transport to the plasma membrane, and (6) mechanical signal transduction in the hair cells of the inner ear. The molecular role of myosin 1c in each pathway is outlined and additional key signaling players are displayed for reference. This presentation of the diverse assembly of signaling pathways involving myosin 1c function highlights the importance of this motor in cellular signaling. Abbreviations: FAK (focal adhesion kinase), PAK1 (p21-activated kinase 1), CtBP1 (C-terminal binding protein 1), Nck (non-catalytic region of tyrosine kinase adaptor protein 1), Grb2 (growth factor receptor-bound protein 2), IKK (IκB kinase), IRS-1 (insulin receptor substrate 1), CaMKII (Ca2 +/calmodulin-dependent protein kinase II), Ca2 + (Calcium), ATP (adenosine triphosphate), and PIP2 (phosphatidylinositol 4,5-bisphosphate).
Paper: Functional roles for myosin 1c in cellular signaling pathways. Lisa M. Bond, et al. Cell Signal. 2013 Jan;25(1):229-235. PMC3715701, F1
Pathway figure: Myosin 1c in cellular signaling pathways
